# 3-Oxo-OPC6-CoA
KEGG compound C16334

[Properties]
- Formula: C37H58N7O19P3S
- Exact mass: 1029.2721
- Mol weight: 1029.88

[Reactions]
- 3-Hydroxy-OPC6-CoA + NAD+ <=> 3-Oxo-OPC6-CoA + NADH + H+ (R07894, EC 1.1.1.211, 1.1.1.35)
- OPC4-CoA + Acetyl-CoA <=> CoA + 3-Oxo-OPC6-CoA (R07895, EC 2.3.1.16)

[Pathways]
- alpha-Linolenic acid metabolism (map00592)
- Metabolic pathways (map01100)
- Biosynthesis of secondary metabolites (map01110)

[Modules]
- Jasmonic acid biosynthesis (M00113)

[Cross-references]
- PubChem: 47205642
- ChEBI: 80455
- J-GLOBAL: J2.802.271I
